1,1,1-Trichloroethane (cpd19512) in ModelSEED biochemistry

formula C2H3Cl3, charge 0, mass 132.0; SMILES CC(Cl)(Cl)Cl; InChIKey UOCLXMDMGBRAIB-UHFFFAOYSA-N

Synonyms: Methylchloroform

KEGG C18246; MetaCyc 111-TRICHLOROETHANE

Consumed in:
- NADH + O2 + H+ + 1,1,1-Trichloroethane => H2O + NAD + Trichloroethanol (rxn16010, EC 1.14.13.-)
- H+ + 1,1,1-Trichloroethane <=> Cl- + 1,1-Dichloroethane (rxn16016, EC 1.97.1.-)